Organism: Homo sapiens
Source: PhosphoSitePlus regulatory sites

Modified sites with a known effect (2):
- K288 acetylation: SSLMPQKkNPDSLEL | domain Lyase_1 | function: enzymatic activity, inhibited | PMID 20167786
- S417 phosphorylation: LQELQTIsPLFSGDV | function: molecular association, regulation; methylation; intracellular localization | process: carcinogenesis, induced; chromatin organization, altered; transcription, induced | protein binding: GABPA (induced) | other binding: DNA (induced) | note: induces H3K4 methylation | PMID 36270249

Protein: ASL (argininosuccinate lyase)
Protein type: Amino Acid Metabolism - alanine, aspartate and glutamate; Amino Acid Metabolism - arginine and proline; EC 4.3.2.1; Endoplasmic reticulum; Lyase; Mitochondrial
UniProt: P04424
